EC 2.4.1.152: 4-galactosyl-N-acetylglucosaminide 3-alpha-L-fucosyltransferase

Other names: galactoside 3-fucosyltransferase; GDP-L-fucose:1,4-beta-D-galactosyl-N-acetyl-D-glucosaminyl-R 3-L-fucosyltransferase; guanosine diphosphofucose-glucoside alpha-1->3-fucosyltransferase; Lewis-negative alpha-3-fucosyltransferase; plasma alpha-3-fucosyltransferase
Class: Transferases (EC 2.-.-.-) > Glycosyltransferases (EC 2.4.-.-) > Hexosyltransferases (EC 2.4.1.-)
Reaction catalysed:
- a beta-D-galactosyl-(1->4)-N-acetyl-beta-D-glucosaminyl derivative + GDP-beta-L-fucose = a beta-D-galactosyl-(1->4)-[alpha-L-fucosyl-(1->3)]-N-acetyl-beta-D-glucosaminyl derivative + GDP + H(+)
Rhea reactions: a beta-D-galactosyl-(1->4)-N-acetyl-beta-D-glucosaminyl derivative + GDP-beta-L-fucose = a beta-D-galactosyl-(1->4)-[alpha-L-fucosyl-(1->3)]-N-acetyl-beta-D-glucosaminyl derivative + GDP + H(+) (RHEA:14257)
Comments:
- Normally acts on a glycoconjugate where R (see reaction) is a glycoprotein or glycolipid.
- This enzyme fucosylates on O-3 of an N-acetylglucosamine that carries a galactosyl group on O-4, unlike EC 2.4.1.65, which fucosylates on O-4 of an N-acetylglucosamine that carries a galactosyl group on O-3.
Cofactors recorded on its proteins: Mg(2+) (3), Ca(2+) (3)
Pathways recorded on its proteins:
- Protein modification; protein glycosylation (26)
- Glycolipid biosynthesis (7)
- Lipopolysaccharide biosynthesis; LPS oligosaccharide biosynthesis (1)
- [Isoform Short] (1)

Swiss-Prot proteins (29 in 14 organisms):
- Anopheles gambiae (African malaria mosquito): FucTC (Q7QF91)
- Apis mellifera (Honeybee): FucTC (A0A7M7H6R7)
- Bos taurus (Bovine): FUT3 (Q11126), FUT4 (Q8HZR3), FUT9 (Q8HZR2)
- Canis lupus familiaris (Dog) (Canis familiaris): FUT9 (Q659L1)
- Cricetulus griseus (Chinese hamster) (Cricetulus barabensis griseus): FUT9 (Q9JIG1)
- Drosophila melanogaster (Fruit fly): FucTC (P83088)
- Gorilla gorilla gorilla (Western lowland gorilla): FUT5 (Q8HYJ7), FUT6 (Q8HYJ6)
- Helicobacter pylori (Campylobacter pylori): fucT (O30511)
- Homo sapiens (Human): FUT3 (P21217), FUT4 (P22083), FUT5 (Q11128), FUT6 (P51993), FUT9 (Q9Y231)
- Hylobates lar (Lar gibbon) (White-handed gibbon): FUT5 (Q8HYJ3)
- Mus musculus (Mouse): Fut4 (Q11127), Fut9 (O88819)
- Pan troglodytes (Chimpanzee): FUT3 (O19058), FUT4 (Q659K9), FUT5 (P56433), FUT6 (P56434), FUT9 (Q659L0)
- Pongo pygmaeus (Bornean orangutan): FUT3 (Q8HYJ5), FUT5 (Q8HYJ4), FUT6 (Q9GKU6)
- Rattus norvegicus (Rat): Fut4 (Q62994), Fut9 (Q99JB3)
